Notch in early T-cell development
Progress in research on childhood T-cell acute lymphocytic leukemia, Notch1 signaling pathway, and its inhibitors: A review. Zhong Fang-Fang, et al. Bosn J Basic Med Sci. 2021 Apr;21(2):136-144. PMC7982061, F3

Notch in early T-cell development. The Notch signaling pathway plays an important role in the development of precursor T-cells into mature T-cells and the activation, proliferation, and differentiation of mature T-cells. CLP: Common lymphoid progenitor; DNT: Double-negative T-cell; DNT1: Double-negative T-cell 1; DNT2: Double-negative T-cell 2; DNT3: Double-negative T-cell 3; DNT4: Double-negative T-cell 4; DPT: Double-positive T-cell; CD4 SPT: CD4 single-positive T-cell; CD8 SPT: CD8 single-positive T-cell.

Candidate Mus musculus genes, from OCR of the figure and alias matching: Cd4, Spt, Dpt
